Reactions and enzymes of one metabolic pathway
- phosphoglucosamine mutase (EC 5.4.2.10) [Escherichia coli K-12 glmM; Bacillus subtilis subsp. subtilis str. 168 glmM]; phosphoglucomutase (alpha-D-glucose-1,6-bisphosphate-dependent) (EC 5.4.2.2) [Homo sapiens PGM1, PGM2; Mus musculus Pgm1, Pgm2; Saccharomyces cerevisiae S288C PGM1, PGM2; Escherichia coli K-12 pgm; Arabidopsis thaliana At1g23190, At1g70730, PGMP; Bacillus subtilis subsp. subtilis str. 168 pgcA]; phosphoacetylglucosamine mutase (EC 5.4.2.3) [Homo sapiens PGM3; Mus musculus Pgm3; Saccharomyces cerevisiae S288C PCM1; Arabidopsis thaliana DRT101]; phosphoglucomutase (glucose-cofactor) (EC 5.4.2.5); phosphomannomutase (EC 5.4.2.8) [Homo sapiens PMM1, PMM2; Mus musculus Pmm1, Pmm2; Saccharomyces cerevisiae S288C SEC53; Escherichia coli K-12 manB; Arabidopsis thaliana PMM]: alpha-D-glucose 1-phosphate = D-glucose 6-phosphate
   note: natural substrates
   ids: KEGG R08639; MetaCyc PHOSPHOGLUCMUT-RXN,RXN-16999; SABIO-RK 12817,7674; BRENDA BR18,BS1162
- glucokinase (EC 2.7.1.2) [Saccharomyces cerevisiae S288C EMI2, GLK1; Escherichia coli K-12 glk; Bacillus subtilis subsp. subtilis str. 168 glcK]; fructokinase (EC 2.7.1.4) [Escherichia coli K-12 mak; Arabidopsis thaliana At2g31390, At1g06030, At1g06020, At3g59480, At4g10260, At1g66430, At5g51830, At1g50390; Bacillus subtilis subsp. subtilis str. 168 gmuE]; allose kinase (EC 2.7.1.55) [Escherichia coli K-12 alsK]; N-acetylglucosamine kinase (EC 2.7.1.59) [Homo sapiens NAGK; Mus musculus Nagk; Saccharomyces cerevisiae S288C NGK1; Escherichia coli K-12 nagK]; N-acylmannosamine kinase (EC 2.7.1.60) [Homo sapiens GNE, NAGK; Mus musculus Gne, Nagk; Escherichia coli K-12 nanK]; glucose-6-phosphatase (EC 3.1.3.9) [Homo sapiens G6PC1, G6PC2, G6PC3; Mus musculus G6pc1, G6pc2, G6pc3]; hexokinase (EC 2.7.1.1) [Homo sapiens HKDC1, HK1, HK2, HK3, GCK; Mus musculus Hkdc1, Hk1, Hk2, Hk3, Gck; Saccharomyces cerevisiae S288C HXK1, HXK2; Arabidopsis thaliana HXK1, HXK2, HXK3, At3g20040, At1g47840, At4g37840]: ATP + alpha-D-glucose = ADP + D-glucose 6-phosphate
   note: natural substrates
   ids: KEGG R00299; MetaCyc GLUCOKIN-RXN; SABIO-RK 6915,793,9175; BRENDA BR47759,BS452237
- glycogen phosphorylase (EC 2.4.1.1) [Homo sapiens PYGB, PYGL, PYGM; Mus musculus Pygb, Pygl, Pygm; Saccharomyces cerevisiae S288C GPH1; Escherichia coli K-12 glgP, malP; Arabidopsis thaliana PHS1, PHS2; Bacillus subtilis subsp. subtilis str. 168 glgP]: glycogen + phosphate = alpha-limit dextrin + alpha-D-glucopyranose 1-phosphate
   note: natural substrates
   ids: MetaCyc GLYCOPHOSPHORYL-RXN
- 4-alpha-glucanotransferase (EC 2.4.1.25) [Homo sapiens AGL; Saccharomyces cerevisiae S288C GDB1; Escherichia coli K-12 malQ; Arabidopsis thaliana DPE1, DPE2]; amylo-alpha-1,6-glucosidase (EC 3.2.1.33) [Homo sapiens AGL; Saccharomyces cerevisiae S288C GDB1]: alpha-limit dextrin = debranched alpha-limit dextrin
   note: This reaction integrates the activities of |FRAME: EC-2.4.1.25|, and |FRAME: EC-3.2.1.33|, both of which are carried out by the same enzymes (the glycogen debranching system) in eukaryotes.; natural substrates
   ids: MetaCyc RXN-19947
- glucan 1,4-alpha-glucosidase (EC 3.2.1.3) [Homo sapiens MGAM2; Saccharomyces cerevisiae S288C SGA1]: debranched alpha-limit dextrin + H2O = D-glucopyranose
   note: natural substrates
   ids: MetaCyc RXN-9024
- glycogen phosphorylase (EC 2.4.1.1) [Homo sapiens PYGB, PYGL, PYGM; Mus musculus Pygb, Pygl, Pygm; Saccharomyces cerevisiae S288C GPH1; Escherichia coli K-12 glgP, malP; Arabidopsis thaliana PHS1, PHS2; Bacillus subtilis subsp. subtilis str. 168 glgP]: debranched alpha-limit dextrin + phosphate = alpha-D-glucopyranose 1-phosphate
   note: natural substrates
   ids: MetaCyc RXN-9025
Gene names in square brackets are Swiss-Prot proteins with that EC number.

Pathway: glycogen degradation II (MetaCyc pathway; reactions matched in BKMS-react)